# Cg1143 regulon

Organism: Corynebacterium efficiens YS-314
Source: RegPrecise 3
Regulator type: Transcription factor
Size: 5 genes in 2 operons
Method: comparative genomics reconstruction; positions are relative to the first gene's start codon

Regulated operons:
- Cg1143. Site: GGATTGTTCAACAATGT at -47 (score 6.2). Genes: Cg1143 (CE1068): Transcriptional regulator, GntR family.
- COG1914-COG1540-alhA-alhB. Site: ACATTGTTGAACAATCC at -34 (score 6.2). Genes: COG1914 (CE1067): Mn2+ and Fe2+ transporters of the NRAMP family; COG1540 (CE1066): Uncharacterized proteins, homologs of lactam utilization protein B; alhA (CE1065): Putative allophanate hydrolase 2, subunit 1 (EC 3.5.1.54); alhB (CE1064): Putative allophanate hydrolase 2, subunit 2 (EC 3.5.1.54).

Regulator family: GntR/Others
Regulator locus tag: CE1068
Regulog: Cg1143 - Corynebacteriaceae
